Organism: Escherichia coli K-12 MG1655
Location: Cell inner membrane; Multi-pass membrane protein
General function: Involved in transporter activity
Specific function: Uptake of D-glucarate

Pathways:
superpathway of D-glucarate and D-galactarate degradation (PW000795)

Metabolites:
Galactaric acid; Glucaric acid; Glyceric acid; Hydrogen ion

Gene Ontology:
Component: cell part; integral to membrane; intrinsic to membrane; membrane part
Function: transporter activity
Process: establishment of localization; transmembrane transport; transport

References:
PMID 9278503, PMID 15919996, PMID 16738553, PMID 9772162, PMID 10762278

Protein: Probable glucarate transporter (gudP, b2789, UniProt Q46916); also called D-glucarate permease